# Argiopinin III
KEGG compound C20095

[Properties]
Formula: C31H53N11O5
Exact mass: 659.4231
Mol weight: 659.8232

[Classification]
Natural toxins > Venoms > Spider venoms > Argiopinins

[Cross-references]
CAS: 117306-99-7
PubChem: 135626555
